Compound: Sedoheptulose 7-phosphate
KEGG compound C05382
Also called: D-Sedoheptulose 7-phosphate; D-altro-Heptulose 7-phosphate; altro-Heptulose 7-phosphate

## Properties
Formula: C7H15O10P
Exact mass: 290.0403
Mol weight: 290.16

## Reactions
Sedoheptulose 7-phosphate + D-Glyceraldehyde 3-phosphate <=> D-Ribose 5-phosphate + D-Xylulose 5-phosphate (R01641, EC 2.2.1.1)
Sedoheptulose 7-phosphate + D-Glyceraldehyde 3-phosphate <=> D-Erythrose 4-phosphate + beta-D-Fructose 6-phosphate (R01827, EC 2.2.1.2)
ATP + Sedoheptulose 7-phosphate <=> ADP + Sedoheptulose 1,7-bisphosphate (R01843, EC 2.7.1.11)
ATP + Sedoheptulose <=> ADP + Sedoheptulose 7-phosphate (R01844, EC 2.7.1.14)
Sedoheptulose 1,7-bisphosphate + H2O <=> Sedoheptulose 7-phosphate + Orthophosphate (R01845, EC 3.1.3.11, 3.1.3.37)
Sedoheptulose 7-phosphate <=> D-glycero-beta-D-manno-Heptose 7-phosphate (R05645, EC 5.3.1.28)
Aminofructose 6-phosphate + D-Ribose 5-phosphate <=> Iminoerythrose 4-phosphate + Sedoheptulose 7-phosphate (R06590, EC 2.2.1.1)
Sedoheptulose 7-phosphate + Thiamin diphosphate <=> alpha,beta-Dihydroxyethyl-TPP + D-Ribose 5-phosphate (R06863, EC 2.2.1.1)
Sedoheptulose 7-phosphate + D-Glyceraldehyde 3-phosphate <=> D-Erythrose 4-phosphate + D-Fructose 6-phosphate (R08575, EC 2.2.1.2)
Sedoheptulose 7-phosphate <=> D-glycero-D-manno-Heptose 7-phosphate (R09768, EC 5.3.1.28)
Sedoheptulose 7-phosphate <=> D-glycero-alpha-D-manno-Heptose 7-phosphate (R09769, EC 5.3.1.28)
Sedoheptulose 7-phosphate <=> Demethyl-4-deoxygadusol + Orthophosphate + H2O (R11326, EC 4.2.3.154)
Sedoheptulose 7-phosphate <=> 2-epi-Valiolone + Orthophosphate (R11327, EC 4.2.3.155)

## Pathways
Pentose phosphate pathway (map00030)
O-Antigen nucleotide sugar biosynthesis (map00541)
Carbon fixation in photosynthetic organisms (map00710)
Metabolic pathways (map01100)
Biosynthesis of secondary metabolites (map01110)
Microbial metabolism in diverse environments (map01120)
Carbon metabolism (map01200)
Biosynthesis of amino acids (map01230)
Biosynthesis of nucleotide sugars (map01250)

## Modules
Pentose phosphate pathway (Pentose phosphate cycle) (M00004)
Pentose phosphate pathway, non-oxidative phase, fructose-6P => ribose-5P (M00007)
ADP-LDmanHep biosynthesis, sedoheptulose-7P => ADP-LDmanHep (M00064)
Reductive pentose phosphate cycle (Calvin cycle) (M00165)
GDP-DDmanHep biosynthesis, sedoheptulose-7P => GDP-DDmanHep (M01028)

## Cross-references
PubChem: 7756
ChEBI: 15721
KNApSAcK: C00019575
PDB-CCD: I22[PDBj]
J-GLOBAL: J604.570G
